CD4+ follicular helper T cell infiltration predicts breast cancer survival
CD4+ follicular helper T cell infiltration predicts breast cancer survival . Chunyan Gu-Trantien, et al. J Clin Invest. 2013 Jul 1;123(7):2873-2892. PMC3696556, Figure 4

Schematic representation of TCR/CD3 pathway and coreceptor gene expression derived from microarray (Supplemental Table 2, B and C), qRT-PCR (Supplemental Table 5B), and flow cytometry (Supplemental Figure 2) data, with individual genes detailed in Supplemental Table 4. Gene expression changes in the TIL versus P-PB and/or TIL versus LN data comparisons are shown (blue, downregulated; orange, upregulated).

Candidate Homo sapiens genes, from OCR of the figure and alias matching: CD4, CD28, CTLA4, CD6, SIT1, PAG1, LAT, LIME1, CSK, LCK, PLCG1, FYN, PTPN4, AKT3, RASGRP2, CBL, MALT1, BCL10, DUSP16, NFKBIE, REL, JUN, BATF, FOS, EOS, BTLA, CD27
